CRL4-DCAF11 E3 ubiquitin ligase complex, CUL4B variant
Organism: Homo sapiens
Complex Portal accession: CPX-2404
Also called: CUL4(DCAF11) complex
Assembly: Heterotetramer

E3 ubiquitin ligase which catalyzes the transfer of ubiquitin from an E2 enzyme to a substrate bound to a substrate receptor DCAF11. The complex is active in the regulation of stress response in the cell by ubiquitinating and targetting for destruction the NFE2L2 (Q16236) transcription factor. Also plays a role in a mitotic surveillance pathway preventing the nucleosomal protein CENPA (P49450) from targeting to the non-centromeric regions. During early mitotic phase, newly synthesized CENPA is phosphorylated at Ser-68 by Cyclin B1-CDK1 complex (CPX-2007, CPX-2008). This is recognized by the ubiquitin ligase resulting in polyubiquitination and proteasome-mediated degradation of CENPA.

Properties: The cullin protein (CUL4A/B) acts as an assembly factor that provides a scaffold for assembly of a RING box-domain protein (RBX1), the adaptor protein (DDB1) and a substrate receptor known as a DCAFs (DDB1 and Cullin4-Associated Factor) recruited by DDB1 which in turn recognize specific substrate proteins for ubiquitination. DDB1 uses one of its three beta-propeller domains to anchor to the N-terminal region of CUL4 whilst the other two form an interwoven double-propeller U-shaped fold which provide a binding surface for DCAF proteins.

Gene Ontology: regulation of mitotic cytokinesis (GO:1902412); regulation of cellular response to stress (GO:0080135); ubiquitin binding (GO:0043130); ubiquitin protein ligase activity (GO:0061630); Cul4B-RING E3 ubiquitin ligase complex (GO:0031465)

Components:
RBX1 (E3 ubiquitin-protein ligase RBX1, UniProt P62877), 1 copy
CUL4B (Cullin-4B, UniProt Q13620), 1 copy
DDB1 (DNA damage-binding protein 1, UniProt Q16531), 1 copy
DCAF11 (DDB1- and CUL4-associated factor 11, UniProt Q8TEB1), 1 copy

EC: 2.3.2.27
Reactome: R-HSA-976149
Evidence: biological system reconstruction evidence based on inference from background scientific knowledge used in manual assertion (ECO:0005547)
References: PMID 16949367, PMID 31586112, PMID 34758320